Regulated operon: ywfK
Species: Bacillus subtilis 168
Database: DBTBS 4.1

Genes
Genes Synonyms Direction Genome position Function COG ID
ywfK ipa-89d, cysL, ipa-89d - 3863331..3864230

 

Operon evidence: Genome analysis
Reference: Guillouard I, et al. (2002)

Promoters

Binding factor Regulation Location Absolute position Binding seq.(cis-element) Experimental evidence
YwfK Negative +4:+33 3865222..3865251 CTAATCATAACCATATATTTCATTAATGAC Guillouard I, et al. (2002): PE FT
SigA Promoter -39:+4 3865251..3865293 CCTTCTTTACCAAGACGGATGATATGAGTACAATAAAGAAAAC Guillouard I, et al. (2002): PE

Terminator

No Data
